Curated chemical-gene interactions, Comparative Toxicogenomics Database
Organism: Homo sapiens

The compound results in decreased expression of mRNA:
- GATA1, HMBS, NFE2 (PMID 14769215)

The compound results in decreased expression of protein:
- ACHE (PMID 14769215)

The compound results in increased expression of mRNA:
- GATA2 (PMID 14769215)

Interactions in context:
- the compound inhibits the reaction [Butyric Acid results in increased expression of GATA1 mRNA] (PMID 14769215)
- the compound promotes the reaction [Butyric Acid results in increased expression of GATA2 mRNA] (PMID 14769215)
- the compound inhibits the reaction [Tetradecanoylphorbol Acetate results in increased expression of GYPA protein] (PMID 14769215)
- the compound inhibits the reaction [Butyric Acid results in increased expression of HMBS mRNA] (PMID 14769215)
- the compound inhibits the reaction [Butyric Acid results in increased expression of NFE2 mRNA] (PMID 14769215)

Compound: chebulinic acid (MeSH C103481)
